Organism: Homo sapiens
Source: iPTMnet

Substrates (phosphorylation sites) (1):
- TP53 (tumor protein p53): T55 (PRO); PMID 15053879

Enzyme: PR:P21675
